Arginine and proline metabolism in Acinetobacter baumannii AB0057
Subsystem of Curated model of A. baumannii AB0057 (BioModels MODEL2406250011), a genome-scale metabolic model of Acinetobacter baumannii AB0057. It holds 34 reactions and 45 genes.

reaction | equation | compartment | EC | gene rule | PMID
trans-4-Hydroxy-L-proline 2-epimerase | trans-4-hydroxy-L-proline <=> cis-4-Hydroxy-D-proline | cytoplasm | 5.1.1.8 | g.1744.peg.407 | -
cis-4-Hydroxy-D-proline:oxygen oxidoreductase (deaminating) | cis-4-Hydroxy-D-proline + O2 => 1-Pyrroline-4-hydroxy-2-carboxylate + Hydrogen peroxide + H+ | cytoplasm | 1.4.3.3 | g.1744.peg.203 | -
1-Pyrroline-4-hydroxy-2-carboxylate aminohydrolase (decyclizing) | 1-Pyrroline-4-hydroxy-2-carboxylate + H2O + H+ <=> 2,5-Dioxopentanoate + Ammonium | cytoplasm | 3.5.4.22 | g.1744.peg.42 or g.1744.peg.2298 | -
Acetylornithine transaminase | N(2)-acetyl-L-ornithine + 2-Oxoglutarate <=> 2-acetamido-5-oxopentanoate + L-glutamate(1-) | cytoplasm | 2.6.1.11 | 480119.5.peg.2197 | -
Glutamate 5-kinase | ATP + L-glutamate(1-) => ADP + L-Glutamate 5-phosphate | cytoplasm | 2.7.2.11 | 480119.5.peg.2836 | -
Glutamate-5-semialdehyde dehydrogenase, reversible | L-Glutamate 5-phosphate + H+ + NADPH <=> L-Glutamate 5-semialdehyde + NADP+ + phosphate | cytoplasm | 1.2.1.41 | 480119.5.peg.580 | -
Ornithine transacetylase | N(2)-acetyl-L-ornithine + L-glutamate(1-) <=> N-acetyl-L-glutamate(2-) + Ornithine | cytoplasm | 2.3.1.35 | 480119.5.peg.743 | -
Acetylglutamate kinase | N-acetyl-L-glutamate(2-) + ATP => N-acetyl-L-gamma-glutamyl phosphate(3-) + ADP | cytoplasm | 2.7.2.8 | 480119.5.peg.914 | -
putative succinylornthine synthesis (hypothetical reaction) | Ornithine + Succinate => H2O + N2-Succinyl-L-ornithine | cytoplasm | - | - | -
Succinylornithine transaminase | 2-Oxoglutarate + N2-Succinyl-L-ornithine => L-glutamate(1-) + N2-Succinyl-L-glutamate 5-semialdehyde | cytoplasm | 2.6.1.81 | g.1744.peg.592 or g.1744.peg.2276 | -
Succinylglutamic semialdehyde dehydrogenase | H2O + NAD+ + N2-Succinyl-L-glutamate 5-semialdehyde => 2 H+ + NADH + N2-Succinyl-L-glutamate | cytoplasm | 1.2.1.71 | g.1744.peg.2471 | -
Succinylglutamate desuccinylase | H2O + N2-Succinyl-L-glutamate => L-glutamate(1-) + Succinate | cytoplasm | 3.5.1.96 | g.1744.peg.2743 or g.1744.peg.2743 | -
N-succinyl-L-ornithine transcarbamylase | Carbamoyl phosphate + N2-Succinyl-L-ornithine => phosphate + N-succinyl-L-citrulline | cytoplasm | 2.1.3.11 | - | -
N-succinyl-L-citrulline desuccinylase (spontaneous) | H2O + N-succinyl-L-citrulline => L-citrulline + H+ + Succinate | cytoplasm | - | - | -
Ornithine transaminase | 2-Oxoglutarate + Ornithine => L-Glutamate 5-semialdehyde + L-glutamate(1-) | cytoplasm | 2.6.1.13 | - | -
Allophanate hydrolase | Allophanate + H2O + 3 H+ => 2 CO2 + 2 Ammonium | cytoplasm | 3.5.1.54 | g.1744.peg.737 or (g.1744.peg.15 and g.1744.peg.15) | -
Arginine deiminase | L-argininium(1+) + H2O => L-citrulline + Ammonium | cytoplasm | 3.5.3.6 | - | -
Arginine decarboxylase | L-argininium(1+) + H+ => agmatinium(2+) + CO2 | cytoplasm | 4.1.1.19 | g.1744.peg.1627 | -
Agmantine deiminase | agmatinium(2+) + H2O => N-Carbamoylputrescine + Ammonium | cytoplasm | 3.5.3.12 | g.1744.peg.2538 | -
Arginine succinyltransferase | L-argininium(1+) + Succinyl-CoA => CoA + H+ + N2-Succinyl-L-arginine | cytoplasm | 2.3.1.109 | g.1744.peg.40 or g.1744.peg.2323 | -
Succinylarginine dihydrolase | 2 H2O + 2 H+ + N2-Succinyl-L-arginine => CO2 + 2 Ammonium + N2-Succinyl-L-ornithine | cytoplasm | 2.6.1.69, 3.5.3.23 | g.1744.peg.2588 | -
Carbamate kinase | ATP + CO2 + Ammonium <=> ADP + Carbamoyl phosphate + 2 H+ | cytoplasm | 2.7.2.2 | - | -
N-acetylornithine carbamoyltransferase | N(2)-acetyl-L-ornithine + Carbamoyl phosphate => N-Acetyl-L-citrulline + phosphate | cytoplasm | 2.1.3.9 | 480119.5.peg.2248 | -
L erythro 4 Hydroxyglutamate2 oxoglutarate aminotransferase | 2-Oxoglutarate + erythro-4-hydroxy-L-glutamate(1-) => 4-hydroxy-2-oxoglutarate(2-) + L-glutamate(1-) | cytoplasm | 2.6.1.1, 2.6.1.23 | g.1744.peg.1906 or g.1744.peg.2727 or g.1744.peg.2951 or g.1744.peg.1525 or g.1744.peg.1829 or g.1744.peg.323 or g.1744.peg.146 or g.1744.peg.3138 | -
2-dehydro-3-deoxy-phosphogluconate aldolase | 4-hydroxy-2-oxoglutarate(2-) <=> glyoxylate + pyruvate | cytoplasm | 4.1.2.14, 4.1.3.16, 4.1.3.42 | (g.1744.peg.3675 and g.1744.peg.3675) or g.1744.peg.3675 | -
Gamma-glutamyl-gamma aminobutyric acid dehydrogenase | gamma-glutamyl-gamma-butyraldehyde + H2O + NADP+ <=> gamma-glutamyl-gamma aminobutyric acid + 2 H+ + NADPH | cytoplasm | 1.2.1.- | g.1744.peg.3065 | -
Gamma-glutamyl-gamma aminobutyric acid dehydrogenase, NAD | gamma-glutamyl-gamma-butyraldehyde + H2O + NAD+ <=> gamma-glutamyl-gamma aminobutyric acid + 2 H+ + NADH | cytoplasm | 1.2.1.- | g.1744.peg.3065 | -
Methylthioadenosine nucleosidase | 5-Methylthioadenosine + H2O => 5-Methylthio-D-ribose + Adenine | cytoplasm | 3.2.2.16, 3.2.2.9 | (g.1744.peg.3303 or g.1744.peg.3117) and (g.1744.peg.3117 or g.1744.peg.3303) | -
L-ProlineNADP+ 5-oxidoreductase | NADP+ + L-proline <=> 1-Pyrroline-5-carboxylate + 2 H+ + NADPH | cytoplasm | 1.5.1.2 | 480119.5.peg.1335 or 480119.5.peg.697 | -
Proline oxidase  L proline  NAD | NAD+ + L-proline => 1-Pyrroline-5-carboxylate + 2 H+ + NADH | cytoplasm | 1.5.1.2, 1.5.99.8 | g.1744.peg.964 or g.1744.peg.3720 | -
Proline dehydrogenase | FAD + L-proline => 1-Pyrroline-5-carboxylate + FADH2 + H+ | cytoplasm | 1.5.-.-, 1.5.99.8 | g.1744.peg.963 | -
Proline dehydrogenase (q8) | trans-4-hydroxy-L-proline + FAD <=> L-1-Pyrroline-3-hydroxy-5-carboxylate + FADH2 + H+ | cytoplasm | 1.5.99.8 | g.1744.peg.963 | -
proline racemase | L-proline <=> D-proline | cytoplasm | 5.1.1.4 | g.1744.peg.407 | -
Urease | H2O + 2 H+ + Urea => CO2 + 2 Ammonium | cytoplasm | 3.5.1.5 | (g.1744.peg.839 and g.1744.peg.311 and g.1744.peg.12) or (g.1744.peg.590 and g.1744.peg.562 and g.1744.peg.505 and g.1744.peg.851) or g.1744.peg.2538 | -

Genes: g.1744.peg.42, g.1744.peg.2298, g.1744.peg.407, g.1744.peg.203, 480119.5.peg.914, 480119.5.peg.2248, 480119.5.peg.2197, g.1744.peg.2538, g.1744.peg.737, g.1744.peg.15, g.1744.peg.1627, g.1744.peg.40, g.1744.peg.2323, g.1744.peg.3675, g.1744.peg.1906, g.1744.peg.2727, g.1744.peg.2951, g.1744.peg.1525, g.1744.peg.1829, g.1744.peg.323, g.1744.peg.146, g.1744.peg.3138, 480119.5.peg.580, g.1744.peg.3065, 480119.5.peg.2836, g.1744.peg.3303, g.1744.peg.3117, 480119.5.peg.743, 480119.5.peg.1335, 480119.5.peg.697, g.1744.peg.964, g.1744.peg.3720, g.1744.peg.963, g.1744.peg.2588, g.1744.peg.2743, g.1744.peg.2471, g.1744.peg.592, g.1744.peg.2276, g.1744.peg.839, g.1744.peg.311, g.1744.peg.12, g.1744.peg.590, g.1744.peg.562, g.1744.peg.505, g.1744.peg.851